MNXR179156: CDP-diacylglycerol--inositol 3-phosphatidyltransferase

Reaction: CMP + Phosphatidylinositol = myo-inositol + cdpdag_BS
Not balanced or not checked.
Compounds:
- CMP (MNXM1103302; chebi:60377), C9H12N3O8P, charge -2, SMILES NC1=NC(=O)N([C@@H]2O[C@H](COP(=O)([O-])[O-])[C@@H](O)[C@H]2O)C=C1
- Phosphatidylinositol (MNXM730331; seedM:cpd11715), C11H16O13P*2, charge -1, SMILES [*]C(=O)OC[C@@H](COP(=O)([O-])O[C@@H]1[C@H](O)[C@H](O)[C@@H](O)[C@H](O)[C@H]1O)OC([*])=O
- myo-inositol (MNXM1105941; chebi:17268), C6H12O6, charge 0, SMILES O[C@H]1[C@H](O)[C@@H](O)[C@H](O)[C@@H](O)[C@H]1O
- cdpdag_BS (MNXM497057; seedM:cpd29685)

The same reaction in each source database:
- ModelSEED rxn30184 (CDP-diacylglycerol--inositol 3-phosphatidyltransferase; PIS1): L-Inositol + cdpdag_BS = CMP + Phosphatidylinositol
